Candidate Homo sapiens genes, from OCR of the figure and alias matching: ALK, MTOR, PDK1, RICTOR, RPS6, EIF4E

Caption: mTOR signaling in ALK+ ALCL oncogenesis. Results from earlier reports and this study support the hypothesis that the PI3K-AKT-mTOR pathway contributes to tumor cell survival in ALCL as shown in this proposed model. In ALK+ ALCL, the most common chromosomal aberration involving the ALK locus is the t(2;5)(p23;q35) resulting in expression of the chimeric nucleophosmin-ALK oncoprotein. Nucleophosmin-ALK mediates oncogenesis, at least in part, through phosphorylation/activation of PI3K and its downstream effector, the serine/threonine kinase AKT. Activated AKT, in turn, positively regulates mTOR activity. mTOR can form two distinct complexes, one with raptor and another with rictor. mTOR-raptor complex is sensitive to rapamycin and regulates cell growth, in part, by phosphorylation of p70S6K and subsequently rpS6 and 4E-BP1, thus promoting protein translation. However, the PI3K-AKT-mTOR pathway model seems to be more complex, as recent evidence suggests that rictor-mTOR complex directly phosphorylates AKT on Ser473 and facilitates Thr308 phosphorylation by PDK1 in vitro and mTOR is directly phosphorylated by p70S6K at Ser2448. Taken together, these data suggest that there is a positive feedback loop from p70S6K to mTOR and from mTOR to AKT that possibly accelerates oncogenic signals.
Paper: Activation of Mammalian Target of Rapamycin Signaling Pathway Contributes to Tumor Cell Survival in Anaplastic Lymphoma Kinase–Positive Anaplastic Large Cell Lymphoma. Francisco Vega, et al. Cancer Res. ;66(13):6589-6597. PMC4839264, F7
Pathway figure: mTOR signaling in ALK+ ALCL oncogenesis
